Menaquinone biosynthesis in Rickettsia rickettsii (strain Sheila Smith)

Class: Quinol/quinone metabolism

Sub-pathway: menaquinol from 1,4-dihydroxy-2-naphthoate
Step 2 of 2: Ubiquinone/menaquinone biosynthesis C-methyltransferase UbiE, gene ubiE (A1G_05735), UniProt A8GT99, EC 2.1.1.163, 2.1.1.201
  a 2-demethylmenaquinol + S-adenosyl-L-methionine = a menaquinol + S-adenosyl-L-homocysteine + H(+) [RHEA:42640]
  a 2-methoxy-6-(all-trans-polyprenyl)benzene-1,4-diol + S-adenosyl-L-methionine = a 5-methoxy-2-methyl-3-(all-trans-polyprenyl)benzene-1,4-diol + S-adenosyl-L-homocysteine + H(+) [RHEA:28286]
  Function: Methyltransferase required for the conversion of demethylmenaquinol (DMKH2) to menaquinol (MKH2) and the conversion of 2-polyprenyl-6-methoxy-1,4-benzoquinol (DDMQH2) to 2-polyprenyl-3-methyl-6-methoxy-1,4-benzoquinol (DMQH2).
  Evidence for the pathway: by sequence model
